Troponin, cardiac muscle

Organism: Homo sapiens

Subunits
Troponin C, slow skeletal and cardiac muscles (TNNC1, UniProt P63316). Troponin is the central regulatory protein of striated muscle contraction. Tn consists of three components:Tn-I which is the inhibitor of actomyosin ATPase, Tn-T which contains the binding site for tropomyosin and Tn-C. The binding of calcium to Tn-C abolishes the inhibitory action of Tn on actin filaments
Troponin I, cardiac muscle (TNNI3, UniProt P19429). Troponin I is the inhibitory subunit of troponin, the thin filament regulatory complex which confers calcium-sensitivity to striated muscle actomyosin ATPase activity
Troponin T, cardiac muscle (TNNT2, UniProt P45379). Troponin T is the tropomyosin-binding subunit of troponin, the thin filament regulatory complex which confers calcium-sensitivity to striated muscle actomyosin ATPase activity